# ALG1, chitobiosyldiphosphodolichol beta-1,4 mannosyltransferase (Saccharomyces cerevisiae S288c)

Lipid-related gene in the LIPID MAPS Proteome Database (LMP007132). Gene ID 852407. UniProt P16661.

Synonyms: -
Alternate names: chitobiosyldiphosphodolichol beta-1,4 mannosyltransferase
EC Number: 2.4.1.142
Catalytic Activity: GDP-mannose + chitobiosyldiphosphodolichol = GDP + beta-1,4-D-mannosylchitobiosyldiphosphodolichol.
Function: Participates in the formation of the lipid-linked precursor oligosaccharide for N-glycosylation. Involved in assembling the dolichol-pyrophosphate-GlcNAc(2)-Man(5) intermediate on the cytoplasmic surface of the ER.
Pathway: Protein modification; protein glycosylation.
Similarity: Belongs to the glycosyltransferase group 1 family. Glycosyltransferase 33 subfamily. {ECO:0000305}.
Subcellular Location: Endoplasmic reticulum membrane {ECO:0000305}; Single-pass type II membrane protein {ECO:0000305}.
Subunit: Homodimer. Interacts with ALG2 and ALG11. {ECO:0000269 PubMed:15044395}.
KEGG pathways: N-Glycan biosynthesis; Various types of N-glycan biosynthesis
GO function: beta-1,4-mannosyltransferase activity (IDA); chitobiosyldiphosphodolichol beta-mannosyltransferase activity (IEA)
GO process: mannosylation (IDA); oligosaccharide-lipid intermediate biosynthetic process (IMP); protein N-linked glycosylation (IMP)
GO component: endoplasmic reticulum (IPI); integral component of membrane (ISS)
Domains: Asparagine-linked glycosylation protein 1-like; Glycosyl transferase, family 1